hsa-miR-196a-3p
Homo sapiens, miRTarBase

Content: experimentally tested microRNA to target interactions; genes are those of the organism named

Repressed targets with strong evidence (3):
- SFRP1 (secreted frizzled related protein 1): Luciferase reporter assay, Western blotting, Microarray, qRT-PCR; PMID 31609675
- DHFR (dihydrofolate reductase): Luciferase reporter assay, Western blotting, qRT-PCR; PMID 32509188
- FGF2 (fibroblast growth factor 2): Microarray, qRT-PCR, Western blot; PMID 28317323

Weak evidence from CLASH, PMID 23622248 (1):
- RPS26 (ribosomal protein S26)

Weak evidence from HITS-CLIP, PMID 19536157 (17):
- COA4 (cytochrome c oxidase assembly factor 4 homolog)
- KANSL3 (KAT8 regulatory NSL complex subunit 3)
- CENPO (centromere protein O)
- SNRPD3 (small nuclear ribonucleoprotein D3 polypeptide)
- PHF7 (PHD finger protein 7)
- SKA1 (spindle and kinetochore associated complex subunit 1)
- RNF125 (ring finger protein 125)
- TMPRSS11BNL (TMPRSS11B N-terminal like (pseudogene))
- CUL4A (cullin 4A)
- SHE (Src homology 2 domain containing E)
- CRCP (CGRP receptor component)
- TERF1 (telomeric repeat binding factor 1)
- OLR1 (oxidized low density lipoprotein receptor 1)
- ZNF549 (zinc finger protein 549)
- MRPS16 (mitochondrial ribosomal protein S16)
- TTC39C (tetratricopeptide repeat domain 39C)
- SH3D19 (SH3 domain containing 19)

Weak evidence from HITS-CLIP, PMID 21572407 (2):
H6PD PDK3

Weak evidence from HITS-CLIP, PMID 23313552 (21):
- ATP1B3 (ATPase Na+/K+ transporting subunit beta 3)
- CENPL (centromere protein L)
- CFAP97D1 (CFAP97 domain containing 1)
- DDX19B (DEAD-box helicase 19B)
- DOCK7 (dedicator of cytokinesis 7)
- FBXL3 (F-box and leucine rich repeat protein 3)
- IRAK1BP1 (interleukin 1 receptor associated kinase 1 binding protein 1)
- ITPRIPL2 (ITPRIP like 2)
- MRPS21 (mitochondrial ribosomal protein S21)
- NR3C1 (nuclear receptor subfamily 3 group C member 1)
- OR7D2 (olfactory receptor family 7 subfamily D member 2)
- PLAC8 (placenta associated 8)
- PLXNA3 (plexin A3)
- RTL8C (retrotransposon Gag like 8C)
- SCUBE3 (signal peptide, CUB domain and EGF like domain containing 3)
- SEC31A (SEC31 homolog A, COPII component)
- SIX4 (SIX homeobox 4)
- STK4 (serine/threonine kinase 4)
- UBXN2A (UBX domain protein 2A)
- ZNF383 (zinc finger protein 383)
- ZNF749 (zinc finger protein 749)

Weak evidence from HITS-CLIP, PMID 23706177 (4):
- DNAJC28 (DnaJ heat shock protein family (Hsp40) member C28)
- KCNE4 (potassium voltage-gated channel subfamily E regulatory subunit 4)
- SUSD5 (sushi domain containing 5)
- ZNF292 (zinc finger protein 292)

Weak evidence from HITS-CLIP, PMID 23824327 (39):
CYP1A2 ABCF3 GK5 EPB41 YIPF4 TIGD6 SMARCE1 ZDHHC24 SIGLEC9 KNSTRN SMAD2 HACE1 ZNF556 ZNF286B TMEM78 VEGFC ZBTB8B SLC35E2A TRAPPC2 MYLK3 TFDP2 SLC11A2 TBC1D15 SLC11A1 C1GALT1
ZNF286A KLHDC8A ZNF234 POFUT2 HAUS3 GPR75 TRIM16L ELOVL6 XKR4 PRSS21 ZNF652 SC5D CHAF1B APLF

Weak evidence from HITS-CLIP, PMID 24906430 (2):
GMPR, RAPGEFL1

Weak evidence from HITS-CLIP, PMID 27418678 (5):
KLHL11 HSBP1 OTULIN ADAMTS17 COX6B1

Weak evidence from HITS-CLIP, PMID 28735896 (1):
UQCRFS1

Weak evidence from PAR-CLIP, HITS-CLIP, PMID 21572407 (1):
IRGQ

Weak evidence from PAR-CLIP, PMID 20371350 (8):
- CDKN2AIP (CDKN2A interacting protein)
- MTX3 (metaxin 3)
- VAV3 (vav guanine nucleotide exchange factor 3)
- ATRAID (all-trans retinoic acid induced differentiation factor)
- LINGO1 (leucine rich repeat and Ig domain containing 1)
- ARID1A (AT-rich interaction domain 1A)
- MTMR3 (myotubularin related protein 3)
- SLC29A1 (solute carrier family 29 member 1 (Augustine blood group))

Weak evidence from PAR-CLIP, PMID 21572407 (30):
- SACK1F (scaffolding CK1 anchoring protein F)
- ERCC1 (ERCC excision repair 1, endonuclease non-catalytic subunit)
- PEX2 (peroxisomal biogenesis factor 2)
- ITGA2 (integrin subunit alpha 2)
- HBP1 (HMG-box transcription factor 1)
- C18orf32 (chromosome 18 open reading frame 32)
- WDR13 (WD repeat domain 13)
- PON1 (paraoxonase 1)
- LIMD1 (LIM domain containing 1)
- AKR7A2 (aldo-keto reductase family 7 member A2)
- DNAH10OS (dynein axonemal heavy chain 10 opposite strand)
- CEP104 (centrosomal protein 104)
- SSH2 (slingshot protein phosphatase 2)
- GAPVD1 (GTPase activating protein and VPS9 domains 1)
- ZBTB44 (zinc finger and BTB domain containing 44)
- PARP2 (poly(ADP-ribose) polymerase 2)
- CXCL10 (C-X-C motif chemokine ligand 10)
- SLC24A4 (solute carrier family 24 member 4)
- EMC1 (ER membrane protein complex subunit 1)
- WDR12 (WD repeat domain 12)
- GTF2B (general transcription factor IIB)
- CNBP (CCHC-type zinc finger nucleic acid binding protein)
- RPS15A (ribosomal protein S15a)
- NUP43 (nucleoporin 43)
- GON7 (GON7 subunit of KEOPS complex)
- EIF3H (eukaryotic translation initiation factor 3 subunit H)
- ZC3HAV1 (zinc finger CCCH-type containing, antiviral 1)
- F2RL2 (coagulation factor II thrombin receptor like 2)
- MRPS10 (mitochondrial ribosomal protein S10)
- FUT1 (fucosyltransferase 1 (H blood group))

Weak evidence from PAR-CLIP, PMID 22012620 (2):
- CASP16P (caspase 16, pseudogene)
- TRIM4 (tripartite motif containing 4)

Weak evidence from PAR-CLIP, PMID 23446348 (6):
- C1orf35 (chromosome 1 open reading frame 35)
- MLH1 (mutL homolog 1)
- PI4K2B (phosphatidylinositol 4-kinase type 2 beta)
- SRM (spermidine synthase)
- UGDH (UDP-glucose 6-dehydrogenase)
- XRCC6 (X-ray repair cross complementing 6)

Weak evidence from PAR-CLIP, PMID 23592263 (8):
PCBD2 DDAH1 NUFIP2 MXRA8 EIF5AL1 IKZF3 PITPNA CAMK4

Weak evidence from PAR-CLIP, PMID 26701625 (15):
NPLOC4, SPRY4, AMMECR1L, RAB10, EIF1AD, TIRAP, EIF5A, ATG12, WBP11, FIGNL1, AHCYL2, ATP8A2, PLXNA1, IQSEC2, RPL13A

Weak evidence from PAR-CLIP, PMID 27292025 (42):
ARSL, BCAS4, BROX, CAD, CAPZB, CARD6, CCDC8, CDCP1, CYP4F3, DDX52, DFFB, DSEL, EIF4G2, EIF4H, EXOSC2, FAM117B, FBXO47, FOXL2NB, HACD2, HERPUD1, KLF10, LAMC3, LFNG, LPIN3, MARCHF6,
PPFIBP1, PRND, PRXL2C, RETREG3, RHNO1, RHPN2, RPL7L1, SMTNL2, TATDN3, TNPO1, TRAPPC2B, TRPV1, VHL, VHLL, WT1, ZNF451, ZNF844
